Pathway figure: Scheme of the metabolic pathway of purines and their relation to hypoxanthine-guanine-phosphoribosyltransferase (HPRT)
Paper: The Effect of S-Adenosylmethionine on Self-Mutilation in a Patient with Lesch–Nyhan Disease. Matthias Lauber, et al. JIMD Rep. 2017;32:51-57. PMC5362561, Fig. 1
Text mining of the figure suggests these Homo sapiens genes: ADSL, PNP, ADA

Caption: Scheme of the metabolic pathway of purines and their relation to hypoxanthine-guanine-phosphoribosyltransferase (HPRT). In Lesch–Nyhan disease (LND), the lack of HPRT activity leads to a failure in recycling of both guanine and hypoxanthine, thus creating a deficiency of both inosine monophosphate (IMP) and guanosine monophosphate (GMP). Hypoxanthine (and guanine) concentrations are elevated in LND and will be metabolized to uric acid by xanthine oxidase (XO). With S-adenosylmethionine (SAM, depicted in blue), an adenosine donor, the lack of purines in LND can be recovered by turning adenosine to adenosine monophosphate (AMP) by adenine phosphoribosyltransferase (APRT) and then to IMP. ADA adenosine deaminase, ADSL adenylosuccinate lyase, AK adenosine kinase, AMPRT amido phosphoribosyltransferase, ATP adenosine triphosphate, GTP guanosine triphosphate, IDH isocitrate dehydrogenase, PNP purine nucleoside phosphorylase, PPRP phosphoribosylpyrophosphate
